A KEGG ortholog group

[Functional classification]
- KEGG Orthology (KO) > Not Included in Pathway or Brite > Poorly characterized > Function unknown

The ortholog described above: uncharacterized protein
KEGG ortholog K09862

[Genes in model organisms]
- Escherichia coli K-12 MG1655: yacG
- Pseudomonas aeruginosa PAO1: PA4530

[Cross-references]
- COG: COG3024
